Myristamide (cpd26614) in ModelSEED biochemistry

formula C14H29NO, charge 0, mass 227.0; SMILES CCCCCCCCCCCCCC(N)=O; InChIKey QEALYLRSRQDCRA-UHFFFAOYSA-N

Synonyms: Tetradecanamide; myristic acid amide; myristic amide; n-tetradecanamide; tetradecamide; tetradecanamid; tetradecanamide; tetradecanoic acid amide

MetaCyc CPD6666-2; ChEBI 137125

Formed in:
- N-tetradecanoyl-(2S)-hydroxyglycine <=> Glyoxalate + Myristamide (rxn54513)
Consumed in:
- H2O + Myristamide => NH3 + Myristic acid (rxn55373)